Curated model of A. baumannii AB5075 (BioModels MODEL2406250009): Caprolactam degradation
Organism: Acinetobacter baumannii AB5075
1 reaction and 1 gene.
The model assigns no subsystems; reactions are grouped by the KEGG pathway of their KEGG reaction, so a group may be only a fragment of its pathway.

1. 3-hydroxyadipyl-CoA dehydrogenase (NAD+), EC 1.1.1.35, 1.1.1.157
   (3S)-3-Hydroxyadipyl-CoA + NAD+ ⇌ H+ + NADH + 3-Oxoadipyl-CoA  (cytosol)
   Genes: ABUW_2528
   Rhea 34851, 34852; KEGG R06941; MetaNetX MNXR100555